Pathway figure: Molecular mechanisms for combinatorial encoding to achieve stimulus-specific responses
Paper: Stimulus-specific responses in innate immunity: Multilayered regulatory circuits. Stefanie Luecke, et al. Immunity. ;54(9):1915-1932. PMC8452151, F2
Text mining of the figure suggests these Homo sapiens genes: TIRAP, TLR4, MYD88, TRADD, IRF3, TLR2, TLR3, MAVS, ELK1
Text mining of the figure suggests these Mus musculus genes: Tirap, Tlr4, Myd88, Tradd, Tbk1, Irf3, Tlr2, Tlr3, Mavs

Caption: A-D. Pathway branching, in which one upstream protein activates multiple downstream signaling mediators, can occur at several signaling layers. Examples include branching (A) at the level of receptors with TLR4 activating the MyD88 and TRIF pathway, (B) at the level of adaptors with TRIF, MAVS, and STING being capable of IRF3 and NFκB activation, (C) at the level of ubiquitin chains, which scaffold activation of TAK1 for MAPK activation and of IKK for NFκB activation, and (D) at the level of kinase cascades which branch to activate IKK and the MAPKs p38, JNK, and ERK.E. Combinatorial coding in the innate immune network is mediated by receptor-specific utilization of adapters and pathway branching at the adapter layer.
